Curated model of A. baumannii AB0057 (BioModels MODEL2406250011): Glutamate metabolism
Organism: Acinetobacter baumannii AB0057
11 reactions and 12 genes.

reaction | equation | compartment | EC | gene rule | PMID
Glutamate racemase | D-Glutamate <=> L-glutamate(1-) | cytoplasm | 5.1.1.3 | 480119.5.peg.3706 or 480119.5.peg.453 | -
L-Alanine Transaminase | 2-Oxoglutarate + L-alanine <=> L-glutamate(1-) + pyruvate | cytoplasm | 2.6.1.2 | - | -
Glutamine synthetase | ATP + L-glutamate(1-) + Ammonium => ADP + L-glutamine + H+ + phosphate | cytoplasm | 6.3.1.2 | 480119.5.peg.2684 | -
Glutaminase | L-glutamine + H2O => L-glutamate(1-) + Ammonium | cytoplasm | 1.4.1.13, 1.4.7.1, 3.5.1.2, 3.5.1.38, 4.3.3.6, 6.3.4.2, 6.3.5.2, 6.3.5.4, 6.3.5.5 | 480119.5.peg.1016 | -
Glutamate dehydrogenase  NAD | L-glutamate(1-) + H2O + NAD+ => 2-Oxoglutarate + H+ + NADH + Ammonium | cytoplasm | 1.4.1.4, 1.4.1.2, 1.4.1.3 | 480119.5.peg.3449 | -
4-aminobutyrate transaminase | 4-Aminobutanoate + 2-Oxoglutarate => L-glutamate(1-) + Succinic semialdehyde | cytoplasm | 2.6.1.19 | g.1744.peg.2689 | -
Glutamate dehydrogenase (NADP) | L-glutamate(1-) + H2O + NADP+ <=> 2-Oxoglutarate + H+ + NADPH + Ammonium | cytoplasm | 1.4.1.4, 1.4.1.13, 1.4.1.3 | 480119.5.peg.1084 or 480119.5.peg.3449 | -
L-Glutamate:NADP+ oxidoreductase (transaminating) | 2 L-glutamate(1-) + NADP+ <=> 2-Oxoglutarate + L-glutamine + H+ + NADPH | cytoplasm | 1.4.1.13 | g.1744.peg.2400 and g.1744.peg.2281 | -
Glutamate synthase (NADPH) | 2-Oxoglutarate + L-glutamine + H+ + NADPH => 2 L-glutamate(1-) + NADP+ | cytoplasm | 1.4.1.13 | 480119.5.peg.3498 or 480119.5.peg.3499 | -
1-pyrroline-5-carboxylate dehydrogenase | 1-Pyrroline-5-carboxylate + 2 H2O + NAD+ => L-glutamate(1-) + H+ + NADH | cytoplasm | 1.5.1.12, 1.2.1.88 | g.1744.peg.963 | -
PUTA3 | L-Glutamate 5-semialdehyde + H2O + NAD+ => L-glutamate(1-) + 2 H+ + NADH | cytoplasm | 1.5.1.12, 1.2.1.88 | g.1744.peg.963 | -